Pathway: pentose and glucuronate interconversion
Organism: Salmonella gallinarum (strain 287/91 / NCTC 13346)

Class: Carbohydrate metabolism

Member: Uronate isomerase, gene uxaC (SG3031), UniProt B5RE96, EC 5.3.1.12
  D-glucuronate = D-fructuronate [RHEA:13049]
  aldehydo-D-galacturonate = keto-D-tagaturonate [RHEA:27702]
  Evidence for the pathway: by sequence model
Member: Mannonate dehydratase, gene uxuA (SG3029), UniProt B5RE94, EC 4.2.1.8
  D-mannonate = 2-dehydro-3-deoxy-D-gluconate + H2O [RHEA:20097]
  Cofactors: Fe(2+), Mn(2+)
  Function: Catalyzes the dehydration of D-mannonate.
  Evidence for the pathway: by sequence model
